Organism: Escherichia coli K-12 MG1655
General function: translation
Specific function: Binds directly to 16S ribosomal RNA.

Gene Ontology
Function: cytosolic small ribosomal subunit; negative regulation of catalytic activity; ornithine decarboxylase inhibitor activity; small ribosomal subunit rRNA binding; structural constituent of ribosome; translation

Protein: 30S ribosomal protein S20 (rpsT, b0023, UniProt P0A7U7)